Source: MetaCyc pathway diagram

Processes:
1. L-dopa + SAM => SAH + 3-O-methyldopa + H+
   catalysed by: catechol O-methyltransferase [cytoplasm] (needs or is activated by Mg2+ [cytoplasm]) (inhibited by iodoacetate [cytoplasm], p-chloromercuribenzoate [cytoplasm])
2. 3-O-methyldopa + 2-oxoglutarate <=> 3-methoxy-4-hydroxyphenylpyruvate + glu
   catalysed by: 3-O-methyl-dopa transaminase (needs or is activated by PLP) (inhibited by tyr)
3. NADH + H+ + 3-methoxy-4-hydroxyphenylpyruvate => 3-methoxy-4-hydroxyphenyllactate + NAD+
4. 3-methoxy-4-hydroxyphenylpyruvate => homovanillate

Pathway name: L-dopa degradation I (mammalian)

Identifier: PWY-6334
